euscaphic acid
Homo sapiens, Comparative Toxicogenomics Database, MeSH C007695

Interactions in context:
- 2-(2-amino-3-methoxyphenyl)-4H-1-benzopyran-4-one inhibits the reaction [euscaphic acid inhibits the reaction [Oxygen deficiency results in increased phosphorylation of AKT1 protein]] (PMID 32298737)
- 2-(4-morpholinyl)-8-phenyl-4H-1-benzopyran-4-one inhibits the reaction [euscaphic acid inhibits the reaction [Oxygen deficiency results in increased phosphorylation of AKT1 protein]] (PMID 32298737)
- euscaphic acid inhibits the reaction [Oxygen deficiency results in increased phosphorylation of AKT1 protein] (PMID 32298737)
- 2-(2-amino-3-methoxyphenyl)-4H-1-benzopyran-4-one inhibits the reaction [euscaphic acid inhibits the reaction [Oxygen deficiency results in increased cleavage of CASP3 protein]] (PMID 32298737)
- 2-(4-morpholinyl)-8-phenyl-4H-1-benzopyran-4-one inhibits the reaction [euscaphic acid inhibits the reaction [Oxygen deficiency results in increased cleavage of CASP3 protein]] (PMID 32298737)
- euscaphic acid inhibits the reaction [Oxygen deficiency results in increased cleavage of CASP3 protein] (PMID 32298737)
- 2-(2-amino-3-methoxyphenyl)-4H-1-benzopyran-4-one inhibits the reaction [euscaphic acid inhibits the reaction [Oxygen deficiency results in increased cleavage of CASP9 protein]] (PMID 32298737)
- 2-(4-morpholinyl)-8-phenyl-4H-1-benzopyran-4-one inhibits the reaction [euscaphic acid inhibits the reaction [Oxygen deficiency results in increased cleavage of CASP9 protein]] (PMID 32298737)
- euscaphic acid inhibits the reaction [Oxygen deficiency results in increased cleavage of CASP9 protein] (PMID 32298737)
- 2-(2-amino-3-methoxyphenyl)-4H-1-benzopyran-4-one inhibits the reaction [euscaphic acid inhibits the reaction [Oxygen deficiency results in increased expression of CYCS protein]] (PMID 32298737)
- 2-(4-morpholinyl)-8-phenyl-4H-1-benzopyran-4-one inhibits the reaction [euscaphic acid inhibits the reaction [Oxygen deficiency results in increased expression of CYCS protein]] (PMID 32298737)
- euscaphic acid inhibits the reaction [Oxygen deficiency results in increased expression of CYCS protein] (PMID 32298737)
- 2-(2-amino-3-methoxyphenyl)-4H-1-benzopyran-4-one inhibits the reaction [euscaphic acid promotes the reaction [Oxygen deficiency results in increased phosphorylation of MAPK1 protein]] (PMID 32298737)
- 2-(4-morpholinyl)-8-phenyl-4H-1-benzopyran-4-one inhibits the reaction [euscaphic acid promotes the reaction [Oxygen deficiency results in increased phosphorylation of MAPK1 protein]] (PMID 32298737)
- euscaphic acid promotes the reaction [Oxygen deficiency results in increased phosphorylation of MAPK1 protein] (PMID 32298737)
- 2-(2-amino-3-methoxyphenyl)-4H-1-benzopyran-4-one inhibits the reaction [euscaphic acid promotes the reaction [Oxygen deficiency results in increased phosphorylation of MAPK3 protein]] (PMID 32298737)
- 2-(4-morpholinyl)-8-phenyl-4H-1-benzopyran-4-one inhibits the reaction [euscaphic acid promotes the reaction [Oxygen deficiency results in increased phosphorylation of MAPK3 protein]] (PMID 32298737)
- euscaphic acid promotes the reaction [Oxygen deficiency results in increased phosphorylation of MAPK3 protein] (PMID 32298737)

Effects on cell and tissue processes:
- 2-(2-amino-3-methoxyphenyl)-4H-1-benzopyran-4-one inhibits the reaction [euscaphic acid inhibits the reaction [Oxygen deficiency results in increased apoptotic process]], in Human Umbilical Vein Endothelial Cells, Cell Line, Transformed (PMID 32298737)
- 2-(4-morpholinyl)-8-phenyl-4H-1-benzopyran-4-one inhibits the reaction [euscaphic acid inhibits the reaction [Oxygen deficiency results in increased apoptotic process]], in Human Umbilical Vein Endothelial Cells, Cell Line, Transformed (PMID 32298737)
- euscaphic acid inhibits the reaction [Oxygen deficiency results in increased apoptotic process], in Human Umbilical Vein Endothelial Cells, Cell Line, Transformed (PMID 32298737)
- 2-(2-amino-3-methoxyphenyl)-4H-1-benzopyran-4-one inhibits the reaction [euscaphic acid inhibits the reaction [Oxygen deficiency results in decreased cellular metabolic process]], in Human Umbilical Vein Endothelial Cells, Cell Line, Transformed (PMID 32298737)
- 2-(4-morpholinyl)-8-phenyl-4H-1-benzopyran-4-one inhibits the reaction [euscaphic acid inhibits the reaction [Oxygen deficiency results in decreased cellular metabolic process]], in Human Umbilical Vein Endothelial Cells, Cell Line, Transformed (PMID 32298737)
- euscaphic acid inhibits the reaction [Oxygen deficiency results in decreased cellular metabolic process], in Human Umbilical Vein Endothelial Cells, Cell Line, Transformed (PMID 32298737)
